Organism: Homo sapiens

Regulation collected from pathway and interaction resources:
Signalling regulators without a cited paper, each acts on [this gene product]: CDK1 [PhosphoSite, iPTMnet]
SP1 (Transcription factor Sp1) induces transcription of [this gene product] [DoRothEA-A, ExTRI, GEREDB, ORegAnno, PAZAR, TRRUST, DoRothEA confidence A; PMID 12682078, 16002992, 18717819, 21576248]
AR (Androgen receptor) regulates transcription of [this gene product] [HTRIdb; PMID 20610535]
PPARA (Peroxisome proliferator-activated receptor alpha) represses transcription of [this gene product] [ExTRI, NTNU.Curated; PMID 16292757]
RXRA (Retinoic acid receptor RXR-alpha) represses transcription of [this gene product] [ExTRI, NTNU.Curated; PMID 16292757]
hsa-miR-15a-5p targets the mRNA of [this gene product] [miRecords; PMID 18362358]
hsa-miR-16 targets the mRNA of [this gene product] [miRecords; PMID 18362358]
Phosphorylation at Thr461 by CDK1 [PhosphoSite]
Binding partners, no direction known: AK5 [HPRD, SPIKE; PMID 16169070]

Intercellular roles and location: intracellular

Target: UGDH
Identifier: O60701
Protein name: UDP-glucose 6-dehydrogenase